# Protein kinase superfamily, Ser/Thr protein kinase
Organism: Homo sapiens
Source: UniProt family, family

Members (67):
1. AAK1, AURKA, AURKB, AURKC, BMP2K, BUB1, BUB1B, CAMKK1, CAMKK2, CDC7, CHUK, CSNK2A1, CSNK2A2, CSNK2A3, DSTYK, EIF2AK1, EIF2AK2, EIF2AK3, EIF2AK4, ERN1, ERN2, GAK, HASPIN, IKBKB, IKBKE, MOS, NRBP1, NRBP2, PDIK1L, PIK3R4, PINK1, PKMYT1, PLK1, PLK2, PLK3, PLK4, PLK5, POMK, RPS6KC1, RPS6KL1, RSKR, SBK1, SBK2, SBK3, STK16, STK31, STK32A, STK32B, STK32C, STK35
2. STK36, STKLD1, TBK1, TLK1, TLK2, TTK, UHMK1, ULK1, ULK2, ULK3, ULK4, WEE1, WEE2, WNK1, WNK2, WNK3, WNK4